Ortholog: farnesoid X receptor
KEGG ortholog K08537
Symbol: NR1H4, FXR

## Pathways
  Bile secretion (map04976)

## Diseases
  Progressive familial intrahepatic cholestasis (H00624)

## Functional classification
  KEGG Orthology (KO) > Brite Hierarchies > Protein families: genetic information processing > Transcription factors
  KEGG Orthology (KO) > Brite Hierarchies > Protein families: signaling and cellular processes > Nuclear receptors
  Transcription factors > Eukaryotic type > Zinc finger > Cys4 thyroid hormone receptor-like
  Nuclear receptors > 1. Thyroid hormone like > 1H. Liver X receptor like receptor

## Genes in model organisms
  Homo sapiens (human): NR1H4
  Mus musculus (house mouse): Nr1h4
  Rattus norvegicus (rat): Nr1h4
  Danio rerio (zebrafish): nr1h4

## References
  Wang YD et al. FXR: a metabolic regulator and cell protector. Cell Res 18:1087-95 (2008) doi:10.1038/cr.2008.289
  Parks DJ et al. Bile acids: natural ligands for an orphan nuclear receptor. Science 284:1365-8 (1999) doi:10.1126/science.284.5418.1365
